6+RPS27A
Organism: Homo sapiens
Identifier: complex of P59634_P62979

Regulation collected from pathway and interaction resources:
- ADRM1+PSMA1+PSMA2+PSMA3+PSMA4+PSMA5+PSMA6+PSMA7+PSMB1+PSMB2+PSMB3+PSMB4+PSMB5+PSMB6+PSMB7+PSMC1+PSMC2+PSMC3+PSMC4+PSMC5+PSMC6+PSMD1+PSMD11+PSMD12+PSMD13+PSMD14+PSMD2+PSMD3+PSMD4+PSMD6+PSMD7+PSMD8+SEM1 complex inhibits 6+RPS27A [SIGNOR; PMID 15571818]